EC 1.5.1.34: 6,7-dihydropteridine reductase (BRENDA) (part 3 of 3)

Altindag, Z.; Sahin, G. The change in dihydropteridin reductase activity in some diseases (1996), Pharm. Sci., 2, 335-337.
Organisms: Homo sapiens
Protein: activity is reduced in patients with haematological malignancies
Specific activity: 0.003359 micromol reduced cytochrome c/min/5 mm disc, activity in blood of healty volunteers
Source tissue: blood

Kiefer, P.M.; Grimshaw, C.E.; Whiteley, J.M. The comparative interaction of quinonoid (6R)-Dihydrobiopterin and an alternative dihydropterin substrate with wild-type and mutant rat dihydropteridine reductases (1997), Biochemistry, 36, 9438-9445.
Organisms: Rattus norvegicus
Substrates and products: quinoid dihydrobiopterin + NAD(P)H -> tetrahydrobiopterin + NAD(P)+; quinonoid 6,7-dimethyl-7,8-dihydropteridine + NADH + H+ <=> 6,7-dimethyl-5,6,7,8-tetrahydropteridine + NAD+; quinonoid dihydrobiopterin + NADH + H+ -> 6R-(1'R,2'R)-5,6,7,8-tetrahydrobiopterin + NAD+
KM: 0.0004 mM for quinonoid dihydrobiopterin (recombinant wild-type enzyme); 0.0004 mM for quinonoid dihydrobiopterin (A133S mutant enzyme); 0.002 mM for NADH (Y146F/A133S mutant enzyme); 0.003 mM for NADH (Y146F mutant enzyme); 0.007 mM for quinonoid dihydrobiopterin (Y146H mutant enzyme); 0.008 mM for NADH (Y146H mutant enzyme); 0.008 mM for quinonoid 6,7-dimethyl-7,8-dihydropteridine (A133S mutant enzyme); 0.013 mM for NADH (recombinant wild-type enzyme); 0.013 mM for NADH (K150E mutant enzyme); 0.022 mM for NADH (A133S mutant enzyme); 0.024 mM for quinonoid dihydrobiopterin (Y146F/A133S mutant enzyme); 0.027 mM for quinonoid 6,7-dimethyl-7,8-dihydropteridine (recombinant wild-type enzyme); 0.028 mM for quinonoid dihydrobiobiopterin (K150E mutant enzyme); 0.1 mM for quinonoid 6,7-dimethyl-7,8-dihydropteridine (Y146F/A133S mutant enzyme); 0.17 mM for quinonoid 6,7-dimethyl-7,8-dihydropteridine (Y146H mutant enzyme); 0.29 mM for quinonoid 6,7-dimethyl-7,8-dihydropteridine (K150E mutant enzyme); 0.308 mM for quinonoid dihydrobiopterin (Y146F mutant enzyme); 0.46 mM for quinonoid 6,7-dimethyl-7,8-dihydropteridine (Y146F mutant enzyme); 1 mM for quinonoid dihydrobiopterin (Y146F/K150E mutant enzyme, more than)
kcat: 2 s-1 for quinonoid 6,7-dimethyl-7,8-dihydropteridine (Y146F/A133S mutant enzyme); 17 s-1 for quinonoid 6,7-dimethyl-7,8-dihydropteridine (Y146F mutant enzyme); 20 s-1 for quinoid dihydrobiopterin (A133S mutant enzyme); 23 s-1 for quinoid dihydrobiopterin (recombinant wild-type enzyme); 36 s-1 for quinonoid 6,7-dimethyl-7,8-dihydropteridine (Y146H mutant enzyme); 52 s-1 for quinonoid 6,7-dimethyl-7,8-dihydropteridine (K150E mutant enzyme); 74 s-1 for quinoid dihydrobiopterin (Y146F/A133S mutant enzyme); 138 s-1 for quinoid dihydrobiopterin (Y146F mutant enzyme); 139 s-1 for quinoid dihydrobiopterin (Y146H mutant enzyme); 152 s-1 for quinonoid 6,7-dimethyl-7,8-dihydropteridine (A133S mutant enzyme); 153 s-1 for quinonoid 6,7-dimethyl-7,8-dihydropteridine (recombinant wild-type enzyme); 200 s-1 for quinoid dihydrobiopterin (Y146F/K150E mutant enzyme, approx. value); 269 s-1 for quinoid dihydrobiobiopterin (K150E mutant enzyme)
Variants: A133S; Y146F; Y146F/A133S (almost no activity with quinonoid 6,7-dimethyldihydropteridine, higher activity with quinoid dihydrobipterin than wild-type); Y146F/K150E (no activity with quinonoid 6,7-dimethyldihydropteridine, higher activity with quinoid dihydrobipterin than wild-type); Y146H

Chang, C.F.; Bray, T.; Varughese, K.I.; Whiteley, J.M. Comparative properties of three pteridine reductases (1999), Adv. Exp. Med. Biol., 463, 403-410.
Organisms: Rattus norvegicus
Substrates and products: quinonoid dihydrobiopterin + NADH + H+ -> 6R-(1'R,2'R)-5,6,7,8-tetrahydrobiopterin + NAD+
Inhibitors (-): methotrexate
Ki: 0.025 mM for methotrexate
KM: 0.00032 mM for quinonoid dihydrobiopterin; 0.013 mM for NADH

Park, D.; Park, S.; Yim, J. Molecular characterization of Drosophila melanogaster dihydropteridine reductase (2000), Biochim. Biophys. Acta, 1492, 247-251.
Organisms: Drosophila melanogaster
Specific activity: 125.8 µmol/min/mg (recombinant enzyme)
Subunits: x * 24528, deduced from nuclotide sequence
Molecular weight: 24528 Da (x * 24528, deduced from nuclotide sequence)
Cloning: expression of cloned cDNA in Escherichia coli
Purification: recombinant enzyme

Wild, C.; Golderer, G.; Grobner, P.; Werner-Felmayer, G.; Werner, E.R. Physarum polycephalum expresses a dihydropteridine reductase with selectivity for pterin substrates with a 6-(1', 2'-dihydroxypropyl) substitution (2003), Biol. Chem., 384, 1057-1062.
Organisms: Physarum polycephalum
Protein: dhpr (Q8WTJ2)
Natural substrates and products: 5,6,7,8-tetrahydropteridine + NAD(P)+ <=> 6,7-dihydropteridine + NAD(P)H (enzyme is required for recycling of 6,7-dihydropteridine, in vivo regulation is related to growth phase)
Substrates and products: (6R)-tetrahydrobiopterin + NAD(P)+ <=> ?; (6R,S)-6-hydroxy-methyltetrahydropterin + NAD(P)+ <=> ? (low activity); (6R,S)-6-methyl-tetrahydropterin + NAD(P)+ <=> ? (low activity); (6R,S)-tetrahydrodictyopterin + NAD(P)+ <=> ?; (6R,S)-tetrahydrofolic acid + NAD(P)+ <=> ? (low activity); (6R,S)-tetrahydroneopterin + NAD(P)+ <=> ? (low activity); (6S)-tetrahydrobiopterin + NAD(P)+ <=> ? (low activity); 6,7-dimethyl-tetrahydropterin + NAD(P)+ <=> ? (low activity); substrate specificity, enzyme shows selectivity for pterin substrates with a 6-(1', 2'-dihydroxypropyl) substitution
Cofactors: NAD(P)H (NADH is the preferred cofactor)
Specific activity: 0.069 µmol/min/mg (enzyme extract of microplasmodia); 38.3 µmol/min/mg (purified recombinant enzyme)
Localisation: cytosol
Source tissue: microplasmodium; constant enzyme expression during cell cycle of multinuclear microplasmodia, but down-regulation during development of sporangia, inhibited or reversed by glucose feeding, expression profile
Subunits: dimer (2 * 23000, about, recombinant enzyme, SDS-PAGE)
Molecular weight: 23000 Da (2 * 23000, about, recombinant enzyme, SDS-PAGE); 46000 Da (about, recombinant enzyme, gel filtration)
Cloning: recombinant expression in Escherichia coli
Purification: recombinant enzyme from Escherichia coli by ion exchange chromatography and gel filtration to homogeneity
Names used: DHPR; dihydropteridine reductase; quinoid dihydropteridine reductase

Wilquet, V.; Van de Casteele, M.; Gigot, D.; Legrain, C.; Glansdorff, N. Dihydropteridine reductase as an alternative to dihydrofolate reductase for synthesis of tetrahydrofolate in Thermus thermophilus (2004), J. Bacteriol., 186, 351-355.
Organisms: Thermus thermophilus, Thermus thermophilus HB27 / ATCC BAA-163 / DSM 7039
Protein: gene DHTt [Thermus thermophilus, Thermus thermophilus HB27 / ATCC BAA-163 / DSM 7039]
Substrates and products: 6,7-dimethyl-7,8-dihydropteridine + NADPH -> (6R)-L-erythro-6,7-dimethyl-5,6,7,8-tetrahydrobiopterin + NADP+ [Thermus thermophilus, Thermus thermophilus HB27 / ATCC BAA-163 / DSM 7039]; dihydrofolate + NADPH -> tetrahydrofolate + NADP+ [Thermus thermophilus, Thermus thermophilus HB27 / ATCC BAA-163 / DSM 7039]; no activity with potassium ferricyanide, 6-biopterin, and 6-methyl-7,8-dihydropterine [Thermus thermophilus, Thermus thermophilus HB27 / ATCC BAA-163 / DSM 7039]
Cofactors: no flavin prosthetic group [Thermus thermophilus]; NADPH [Thermus thermophilus]
Specific activity: 5.2 µmol/min/mg (recombinant enzyme, substrate dihydrofolate) [Thermus thermophilus]; 26.2 µmol/min/mg (recombinant enzyme, substrate 6,7-dimethyl-7,8-dihydropteridine) [Thermus thermophilus]
Subunits: oligomer (x * 23000, recombinant enzyme, SDS-PAGE) [Thermus thermophilus]
Molecular weight: 23000 Da (x * 23000, recombinant enzyme, SDS-PAGE) [Thermus thermophilus]
pH optimum: 7.5 (assay at) [Thermus thermophilus]
pH range: 5.5-8.5 [Thermus thermophilus]
Temperature optimum: 35 °C (assay at) [Thermus thermophilus]
pI: 4.6-4.7 (isoelectric focusing) [Thermus thermophilus]
Cloning: DNA sequence determination and analysis, overexpression in Escherichia coli [Thermus thermophilus]
Purification: recombinant enzyme, partially from Escherichia coli, solubilization at pH 10.0 [Thermus thermophilus]
Names used: DHPR [Thermus thermophilus]; dihydropteridine reductase [Thermus thermophilus]

Hasse, S.; Gibbons, N.C.; Rokos, H.; Marles, L.K.; Schallreuter, K.U. Perturbed 6-tetrahydrobiopterin recycling via decreased dihydropteridine reductase in vitiligo: more evidence for H2O2 stress (2004), J. Invest. Dermatol., 122, 307-313.
Organisms: Homo sapiens
Protein: QDPR (P09417) (patients with vitiligo)
Natural substrates and products: 6,7-dihydropteridine + NADH -> (6R)-L-erythro-5,6,7,8-tetrahydrobiopterin + NAD+ (last step of recycling of the cofactor (6R)-L-erythro-5,6,7,8-tetrahydrobiopteridine essential for aromatic amino acid hydroxylases and nitric oxide synthases, regulatory mechanism involve H2O2, enzyme inactivation because of H2O2 accumulation in the epidermis contributes to the pathomechanism of vitiligo)
Substrates and products: 6,7-dihydropteridine + NADH -> (6R)-L-erythro-5,6,7,8-tetrahydrobiopterin + NAD+
Cofactors: NADH
Inhibitors (-): H2O2 (regulatory function in vivo, above 0.03 mM, oxidation of Met146 and Met151 leads to inactivation of the enzyme due to disruption of the NADH-binding site)
Source tissue: blood; lymphocyte; monocyte
pH optimum: 7.6 (assay at)
Temperature optimum: 25 °C (assay at)
Names used: DHPR; dihydropteridine reductase

Thoeny, B.; Blau, N. Mutations in the BH4-metabolizing genes GTP cyclohydrolase I, 6-pyruvoyl-tetrahydropterin synthase, sepiapterin reductase, carbinolamine-4a-dehydratase, and dihydropteridine reductase (2006), Hum. Mutat., 27, 870-878.
Organisms: Homo sapiens
Application: medicine (enzyme deficiency leads to progressive mental and physical retardation despite dietary phenylalanine restriction. Overview on genomic structure and location of natural mutations in the QDPR gene coding for enzyme)

Schormann, N.; Pal, B.; Senkovich, O.; Carson, M.; Howard, A.; Smith, C.; Delucas, L.; Chattopadhyay, D. Crystal structure of Trypanosoma cruzi pteridine reductase 2 in complex with a substrate and an inhibitor (2005), J. Struct. Biol., 152, 64-75.
Organisms: Trypanosoma cruzi
Reaction and mechanism: a 5,6,7,8-tetrahydropteridine + NAD(P)+ = a 6,7-dihydropteridine + NAD(P)H + H+ (catalytic triad consists of Y182, K186, and D169)
Cofactors: NADPH
Crystal structure: selenomethionine-substitued enzyme in complex with inhibitor methotrexate or substrate dihydrofolate
Names used: PTR2

Perez-Reinado, E.; Roldan, M.D.; Castillo, F.; Moreno-Vivian, C. The NprA nitroreductase required for 2,4-dinitrophenol reduction in Rhodobacter capsulatus is a dihydropteridine reductase (2008), Environ. Microbiol., 10, 3174-3183.
Organisms: Rhodobacter capsulatus
Natural substrates and products: in vivo role as dihydropteridine reductase involved in aromatic amino acids metabolism suggested
Substrates and products: 6,7-dimethyl-7,8-dihydropterin + NADPH + H+ -> 6,7-dimethyl-5,6,7,8-tetrahydropterin + NADP+ (as the quinonoid forms of pterines are very unstable, the reaction is carried out with a dimethyl analogue in the presence of H2O2 and radish peroxidase to allow the continuous formation of 6,7-dimethyl-7,8-dihydropterine, activity is 25fold higher than the nitroreductase activity 2,4-dinitrophenol); enzyme shows nitroreductase activity with several different substrates such as 2,4-dinitrophenol, 2,4-dinitrobenzoate and nitrofurazone
Cofactors: FMN (one molecule bound per enzyme); NADPH
Subunits: x * 25000, SDS-PAGE, weak band at 50000 Da which possibly corresponds to the dimeric form of the enzyme, calculated mass of the His-tagged protein is 24200 Da
Molecular weight: 25000 Da (x * 25000, SDS-PAGE, weak band at 50000 Da which possibly corresponds to the dimeric form of the enzyme, calculated mass of the His-tagged protein is 24200 Da)
pH optimum: 6.5
Temperature optimum: 30 °C
Cloning: expressed as His-tag fusion protein in Escherichia coli
Purification: recombinant protein using His-tag
Names used: NprA nitroreductase (enzyme shows nitroreductase activity with a wide range of nitroaromatic compounds, but highest activity is detected with the quinonoid form of 6,7-dimethyl-7,8-dihydropterine as substrate, in vivo role as dihydropteridine reductase involved in aromatic amino acids metabolism suggested)

Concolino, D.; Muzzi, G.; Rapsomaniki, M.; Moricca, M.T.; Pascale, M.G.; Strisciuglio, P. Serum prolactin as a tool for the follow-up of treated DHPR-deficient patients (2008), J. Inherit. Metab. Dis., Suppl. 2, 193-197.
Organisms: Homo sapiens
Protein: patients from Calabria, Italy, one patient with traces of activity, two patients without activity
Natural substrates and products: essential part of the hydroxylating system of the aromatic amino acids phenylalanine, tyrosine and tryptophan, reduces quinonoid dihydropterine to regenerate tetrahydrobiopterin, main metabolic derangements caused by DHPR deficiency are hyperphenylalaninaemia and impaired production of the monoamine neurotransmitters dopamine, noradrenaline and serotonin, DHPR deficiency patients can develop severe and progressive neurological damage
Subunits: dimer (homodimer)
Names used: DHPR; DQPR gene product; EC 1.6.99.7 (formerly)

Chen, C.; Seo, K.H.; Kim, H.L.; Zhuang, N.; Park, Y.S.; Lee, K.H. Crystallization and preliminary characterization of dihydropteridine reductase from Dictyostelium discoideum (2008), Acta Crystallogr. Sect. F, 64, 1013-1015.
Organisms: Dictyostelium discoideum
Natural substrates and products: quinonoid dihydrobiopterin + NADH + H+ -> 6R-(1'R,2'R)-5,6,7,8-tetrahydrobiopterin + NAD+
Function: metabolism (enzyme catalyzes the last step of tetrahydrobiopterin recycling)
Subunits: dimer (2 * 25000, four molecules form 2 dimers in the asymmetric unit in crystals)
Molecular weight: 24600 Da (calculated, monomer); 25000 Da (SDS-PAGE, monomer); 50000 Da (gel-filtration chromatography (Superdex 200 column), dimer)
Crystal structure: dicDHPR-NAD complex by incubation in 20 mM Tris-HCl, pH 8.0, hanging-drop vapor diffusion (4 microl drops), 18°C (291 K), screening solution (0.1 M bis-tris, pH 6.5, 17% PEG 3350), hexahistidine tag not removed, x-ray diffraction
Cloning: dicDHPR gene (residues 1-231) cloned into pET-28b expression plasmid with hexahistidine tag and thrombin cleavage site, expression in Escherichia coli BL21 (DE3)
Purification: cells centrifuged, washed with PBS (pH 7.4), resuspended in lysis buffer (50 mM Tris-HCl, pH 7.5), disrupted by sonication, centrifugation, supernatant filtered (0.45 microm), applied to a column with nickel-NTA beads, eluted (50 mM Tris-HCl, pH 7.5), active fractions pooled, concentrated, and exchanged into 50 mM sodium phosphate, pH 6.8, ultrafiltration, applied to a cation-exchange chromatography HS20 column, eluted with salt gradient at pH 6.8, concentration by ultrafiltration, gel-filtration chromatography with Superdex 200 column in 50 mM Tris-HCl, pH 8.0, concentration of eluted fractions in 20 mM Tris-HCl, pH 8.0, by ultrafiltration
Names used: dicDHPR; dihydropteridine reductase

Lee, C.K.; Han, J.S.; Won, K.J.; Jung, S.H.; Park, H.J.; Lee, H.M.; Kim, J.; Park, Y.S.; Kim, H.J.; Park, P.J.; Park, T.K.; Kim, B. Diminished expression of dihydropteridine reductase is a potent biomarker for hypertensive vessels (2009), Proteomics, 9, 4851-4858.
Organisms: Rattus norvegicus
Protein: spontaneously hypertensive rats of various ages and age-matched normotensive Wistar-Kyoto rats
Natural substrates and products: dihydrobiopterin + NADH + H+ -> tetrahydrobiopterin + NAD+ (pH 7.4, 37°C)
Specific activity: dihydropteridine reductase activity is reduced in 5-week-old (-11.8fold), 8-week-old (-18.4fold), and 13-week-old (-37.4fold) hypertensive rats compared to normotensive rats
Function: physiological function (enzyme in the regeneration pathway of tetrahydrobiopterin, expression is reduced in hypertensive rats compared to normotensive rats, tetrahydrobiopterin levels are attenuated in hypertensive rat aortic smooth muscle, tetrahydrobiopterin inhibits a serotonin-mediated vascular contraction increase)
Source tissue: aortic smooth muscle
Purification: homogenization of smooth muscle strips in 2-DE lysis buffer containing 8 M urea, 2 M thiourea, 65 mM DTT, 2% CHAPS, and protease inhibitor cocktail, centrifugation, supernatant used for 2-DE and MALDI-TOF/TOF-MS
Names used: DHPR; dihydropteridine reductase

Manjarrez-Gutierrez, G.; Gonzalez-Ramirez, M.; Boyzo-Montes de Oca, A.; Hernandez-Rodriguez, J. Dihydropteridine reductase activity in the brainstem of intrauterine growth-restricted rats (2010), Int. J. Dev. Neurosci., 28, 621-624.
Organisms: Rattus norvegicus
Substrates and products: 2-amino-4-hydroxy-6-methyl-5,6,7,8-tetrahydropteridine + NADH -> ?
Function: malfunction (the brain stem of intrauterine growth-restricted offspring show significant increase of L-tryptophan, 5-hydroxytryptamine, tryptophan-5-hydroxylase and also dihydropteridine activity in the brain stem in comparison to controls. Intrauterine growth restriction produces an increase of serotonin biosynthesis in the brain stem. This is accompanied by an increase in dihydropteridine activity that appears to be a compensatory mechanism to maintain sufficient tetrahydrobiopterin for the donation of electrons during the accelerated synthesis of brain serotonin in intrauterine growth-restricted rats)
pH optimum: 6.8 (assay at)
Temperature optimum: 30 °C (assay at)
Names used: dihydropteridine reductase

Gu, Y.; Gong, Y.; Zhang, H.; Dong, X.; Zhao, T.; Burczynski, F.J.; Wang, G.; Sun, S.; Zhu, B.; Han, W.; Wang, H.; Li, P. Regulation of transforming growth factor beta 1 gene expression by dihydropteridine reductase in kidney 293T cells (2013), Biochem. Cell Biol., 91, 187-193.
Organisms: Rattus norvegicus
Cofactors: NADPH
Function: malfunction (enzyme inhibition results in a significant increase in transforming growth factor-beta1 expression); physiological function (the enzyme is an important factor mediating diabetic nephropathy through its regulation of transforming growth factor-beta1/Smad3 signaling and NADPH oxidase)
Expression: down-regulated (enzyme expression is significantly decreased in the renal cortex of diabetic rats)
Source tissue: renal cortex
Cloning: expressed in HEK-293T cells
Names used: QDPR; quinoid dihydropteridine reductase

Chen, C.; Kim, H.L.; Zhuang, N.; Seo, K.H.; Park, K.H.; Han, C.D.; Park, Y.S.; Lee, K.H. Structural insights into the dual substrate specificities of mammalian and Dictyostelium dihydropteridine reductases toward two stereoisomers of quinonoid dihydrobiopterin (2011), FEBS Lett., 585, 2640-2646.
Organisms: Dictyostelium discoideum
Protein: qdpr (Q86A17)
Substrates and products: (6R)-L-erythro-dihydrobiopterin + NADH + H+ -> ?; 6,7-dimethyldihydropterin + NADH + H+ -> 6,7-dimethyltetrahydropterin + NAD+; quinonoid (6R)-D-threo-dihydrobiopterin + NADH + H+ -> ?
Cofactors: NADPH
KM: 0.04651 mM for NADH (apparent value, in 50 mM Tris-HCl, pH 7.5, at 25°C)
Crystal structure: complexed with NAD+, hanging drop vapor diffusion method, using 17% (w/v) polyethylene glycol 3350 and 100 mM Bis-Tris at pH 6.5
Purification: nickel-affinity column chromatography
Names used: DHPR

Schmidt, K.; Kolesnik, B.; Gorren, A.; Werner, E.; Mayer, B. Cell type-specific recycling of tetrahydrobiopterin by dihydrofolate reductase explains differential effects of 7,8-dihydrobiopterin on endothelial nitric oxide synthase uncoupling (2014), Biochem. Pharmacol., 90, 246-253 .
Organisms: Homo sapiens, Sus scrofa
Protein: QDPR (P09417) [Homo sapiens]; QDPR (Q8MJ30) [Sus scrofa]
Natural substrates and products: 6,7-dihydropteridine + NADPH + H+ <=> 5,6,7,8-tetrahydropteridine + NADP+ [Homo sapiens, Sus scrofa]
Cofactors: NADP+ [Homo sapiens, Sus scrofa]; NADPH [Homo sapiens, Sus scrofa]
Inhibitors (-): aminopterin (the DHFR inhibitor aminopterin inhibits tetrahydrobiopterin recycling. Aminopterin has no effect alone but slightly reduced L-citrulline formation and cGMP accumulation in the presence of dihydrobiopterin) [Homo sapiens, Sus scrofa]
KM: Michaelis-Menten kinetics of dihydrofolate reductase-catalyzed (6R)-5,6,7,8-tetrahydro-L-biopterin recycling, the enzyme shows high affinity for dihydrobiopterin [Sus scrofa]; MichaelisMenten kinetics of dihydrofolate reductase-catalyzed (6R)-5,6,7,8-tetrahydro-L-biopterin recycling [Homo sapiens]
Function: metabolism (inhibition of de novo biosynthesis of tetrahydrobiopterin by preincubating the cells for 24 h with the GTP cyclohydrolase inhibitor DAHP (10 mM) diminishes L-citrulline formation. Addition of dihydrobiopterin fully restores L-citrulline formation. In addition to its effect on arginine-to-citrulline conversion, pretreatment of the cells with DAHP reduces A23187-induced cGMP accumulation. Addition of tetrahydrobiopterin or dihydrobiopterin not only antagonizes the inhibitory effect of DAHP but also increases cGMP accumulation. (6R)-5,6,7,8-Tetrahydro-L-biopterin availability regulates nitric oxide and superoxide formation by endothelial nitric oxide synthase (eNOS). At low tetrahydrobiopterin or low tetrahydrobiopterin to 7,8-dihydrobiopterin ratios the enzyme becomes uncoupled and generates superoxide at the expense of NO) [Sus scrofa]; metabolism (inhibition of de novo biosynthesis of tetrahydrobiopterin by preincubating the cells for 24 h with the GTP cyclohydrolase inhibitor dihydroxyacetone phosphate (10 mM) diminishes L-citrulline formation. Addition of dihydrobiopterin fully restores L-citrulline formation. In addition to its effect on arginine-to-citrulline conversion, pretreatment of the cells with dihydroxyacetone phosphate reduces A23187-induced cGMP accumulation. Addition of tetrahydrobiopterin or dihydrobiopterin not only antagonizes the inhibitory effect of dihydroxyacetone phosphate but also increases cGMP accumulation. (6R)-5,6,7,8-Tetrahydro-L-biopterin availability regulates nitric oxide and superoxide formation by endothelial nitric oxide synthase (eNOS). At low tetrahydrobiopterin or low tetrahydrobiopterin to 7,8-dihydrobiopterin ratios the enzyme becomes uncoupled and generates superoxide at the expense of NO) [Homo sapiens]; physiological function (the enzyme catalyzes (6R)-5,6,7,8-tetrahydro-L-biopterin recycling in endothelial cytosols) [Homo sapiens]; physiological function (the enzyme catalyzes (6R)-5,6,7,8-tetrahydro-L-biopterin recycling in endothelial cytosols with high affinity for dihydrobiopterin) [Sus scrofa]
Localisation: cytosol [Homo sapiens]
Source tissue: aorta [Sus scrofa]; endothelial cell [Homo sapiens]; endothelial cell (aortic) [Sus scrofa]
pH optimum: 7.4 (assay at) [Homo sapiens, Sus scrofa]
Temperature optimum: 37 °C (assay at) [Homo sapiens, Sus scrofa]
Names used: DHPR [Homo sapiens, Sus scrofa]

Li, W.; Gong, M.; Shu, R.; Li, X.; Gao, J.; Meng, Y. Molecular and enzymatic characterization of two enzymes BmPCD and BmDHPR involving in the regeneration pathway of tetrahydrobiopterin from the silkworm Bombyx mori (2015), Comp. Biochem. Physiol. B, 186, 20-27 .
Organisms: Bombyx mori
Protein: several strains
Natural substrates and products: a 6,7-dihydropteridine + NAD(P)H + H+ -> a 5,6,7,8-tetrahydropteridine + NAD(P)+
Substrates and products: 6,7-dimethyl-7,8-dihydropteridine + NADH + H+ -> 6,7-dimethyl-5,6,7,8-tetrahydropterin + NAD+ (NADH is preferred in vitro compared to NADPH); a 6,7-dihydropteridine + NADPH + H+ -> a 5,6,7,8-tetrahydropteridine + NADP+
Cofactors: the recombinant BmDHPR exhibits high enzymatic activity and more suitable parameters to the coenzyme of NADH in vitro; NAD(P)H
KM: 0.0314 mM for NADH (pH 7.4, 22°C, recombinant enzyme); 0.0729 mM for NADPH (pH 7.4, 22°C, recombinant enzyme); 0.821 mM for 6,7-dimethyl-7,8-dihydropteridine (pH 7.4, 22°C, recombinant enzyme)
Function: malfunction (tetrahydrobiopterin deficiency is associated with numerous metabolic syndromes and neuropsychological disorders); metabolism (the enzyme is involved in the De novo pathway and regeneration pathway of tetrahydrobiopterin biosynthesis); physiological function (the enzyme is important in the regeneration pathway of tetrahydrobiopterin, BH4. Tetrahydrobiopterin (BH4) is an essential cofactor of aromatic amino acid hydroxylases and nitric oxide synthase so that BH4 plays a key role in many biological processes)
Source tissue: brain; fat body (larvaeal); larva; the expression of BmDhpr is especially activated in the brain and sexual glands of lem mutant and the homozygous lethal mutant of al mutant; sexual gland
Variants: generation of lethal mutants of a65 and a60 strains. For a65 (leml/leml) and a60 (al/al), the reaction rate of total proteins is 0.373 and 3.352 microM/min/mg protein, respectively. The expression of BmDhpr is especially activated in the brain and sexual glands of lem mutant and the homozygous lethal mutant of al mutant
Subunits: x * 17900, about, sequence calculation
pH optimum: 7.4 (assay at)
Temperature optimum: 22 °C (assay at room temperature)
pI: 9.9 (sequence calculation)
Cloning: gene Dhpr, DNA and amino acid sequence determination and analysis, phylogenetic analysis, recombinant expression of His-tagged enzyme in Escherichia coli strain BL21(DE3)
Purification: native enzyme from fifth larval instar of p50 and ah09 strains, recombinant His-tagged enzyme from Escherichia coli strain BL21(DE3) by nickel affinity chromatography and ultrafiltration
Names used: BmDhpr; DHPR; dihydropteridine reductase

Xu, Y.; Li, Y.; Li, L.; Zhang, L.; Ding, Z.; Shi, G. Reductase-catalyzed tetrahydrobiopterin regeneration alleviates the anti-competitive inhibition of tyrosine hydroxylation by 7,8-dihydrobiopterin (2021), Catal. Sci. Technol., 11, 3128-3140 .
Organisms: Escherichia coli
Protein: nfsB (P38489)
Natural substrates and products: quinoid 7,8-(6H)-dihydropterin + NADH + H+ -> 5,6,7,8-tetrahydropterin + NAD+ (non-enzymatic reaction of quinoid 7,8-(6H)-dihydropterine to 7,8-dihydropterin)
Cofactors: NADH
pH optimum: 7.4 (assay at)
Temperature optimum: 25 °C (assay at)
Cloning: gene nfsB, recombinant expression of His-tagged enzyme in Escherichia coli strain BL21(DE3) as soluble protein
Purification: recombinant His-tagged enzyme from Escherichia coli strain BL21(DE3) by nickel affinity chromatography to homogeneity
Application: the purified recombinant enzyme from Escherichia coli is used for 5,6,7,8-tetrahydropteridine (BH4) regeneration to alleviate 7,8-dihydropteridine (BH2) inhibition of L-tyrosine hydroxylation by crude tyrosine hydroxylase (SrTH) from Streptosporangium roseum DSM 43021 as part of a combined whole-cell catalyst, and a series of tyrosine hydroxylase/sepiapterin reductase (TH/SPR) synthesis systems, overview
Names used: 7,8-dihydrobiopterin reductase; DHPR; EcDHPR; NfsB